Organism: Homo sapiens

Complexes listed under this subunit:
- [this subunit] x3 [PDB; PDB:5x3p]
- Cdc48p-Npl4p-Ufd1p AAA ATPase complex: [this subunit], UBXN1, FAF2, FAF1 [Compleat; PMID 18775313]

Subunit: UBXN7